Monoglyceride lipase (YJU3, UniProt P28321)

Organism: Saccharomyces cerevisiae S288C
EC: 3.1.1.23

Function
Converts monoacylglycerides (MAG) to free fatty acids and glycerol. Required for efficient degradation of MAG, short-lived intermediates of glycerolipid metabolism which may also function as lipid signaling molecules. Controls inactivation of the signaling lipid N-palmitoylethanolamine (PEA).

Reactions catalysed
MG(16:0/0:0/0:0) + Water => Palmitic acid + Hydrogen Ion + Glycerol
MG(10:0/0:0/0:0) + Water => Palmitic acid + Hydrogen Ion + Glycerol
MG(12:0/0:0/0:0) + Water => Palmitic acid + Hydrogen Ion + Glycerol
MG(14:0/0:0/0:0) + Water => Palmitic acid + Hydrogen Ion + Glycerol
MG(15:0/0:0/0:0) + Water => Palmitic acid + Hydrogen Ion + Glycerol
MG(14:1(9Z)/0:0/0:0) + Water => Palmitic acid + Hydrogen Ion + Glycerol
MG(22:1(13Z)/0:0/0:0) + Water => Palmitic acid + Hydrogen Ion + Glycerol
MG(16:1(9Z)/0:0/0:0) + Water => Palmitic acid + Hydrogen Ion + Glycerol
MG(18:0/0:0/0:0) + Water => Palmitic acid + Hydrogen Ion + Glycerol
MG(18:1(9Z)/0:0/0:0) + Water => Palmitic acid + Hydrogen Ion + Glycerol
MG(24:1(15Z)/0:0/0:0) + Water => Palmitic acid + Hydrogen Ion + Glycerol
MG(20:0/0:0/0:0) + Water => Palmitic acid + Hydrogen Ion + Glycerol
MG(27:0/0:0/0:0) + Water => Palmitic acid + Hydrogen Ion + Glycerol
MG(29:0/0:0/0:0) + Water => Palmitic acid + Hydrogen Ion + Glycerol
MG(25:0/0:0/0:0) + Water => Palmitic acid + Hydrogen Ion + Glycerol
MG(22:0/0:0/0:0) + Water => Palmitic acid + Hydrogen Ion + Glycerol
1-Monoacylglycerol + Water => Fatty Acid + Hydrogen Ion + Glycerol
MG(16:0/0:0/0:0) + Water => FA1 + Hydrogen Ion + Glycerol
MG(16:0/0:0/0:0) + Water => Capric acid + Hydrogen Ion + Glycerol
MG(16:0/0:0/0:0) + Water => Dodecanoic acid + Hydrogen Ion + Glycerol
MG(16:0/0:0/0:0) + Water => Myristic acid + Hydrogen Ion + Glycerol
MG(16:0/0:0/0:0) + Water => Myristoleic acid + Hydrogen Ion + Glycerol
MG(16:0/0:0/0:0) + Water => Pentadecanoic acid + Hydrogen Ion + Glycerol
MG(16:0/0:0/0:0) + Water => (9Z)-Pentadecenoic acid + Hydrogen Ion + Glycerol
MG(16:0/0:0/0:0) + Water => Stearic acid + Hydrogen Ion + Glycerol